Gibberellin A12 <=> Gibberellin A53
KEGG reaction R06329

Equation:
Gibberellin A12 <=> Gibberellin A53

Compounds:
* Gibberellin A53 (C06094, C20H28O5)
* Gibberellin A12 (C11857, C20H28O4)

Substrate-product pairs:
* Gibberellin A53 / Gibberellin A12 (RC01581)

Pathways:
* Diterpenoid biosynthesis (map00904)
* Metabolic pathways (map01100)
* Biosynthesis of secondary metabolites (map01110)

Orthologs:
* gibberellin 13-oxidase (CYP714B, K20666)

Comment:
* GA 13-oxidase, GA13ox
* unclear reaction
